ZNF624 (zinc finger protein 624)
Signalling relations curated in SPIKE. Organism: Homo sapiens.

Upstream: ATM regulates (effect not stated) ZNF624 by phosphorylation [Matsuoka 2007, PMID 17525332]